A compound

Properties:
Formula: C10H10O3
Exact mass: 178.063
Mol weight: 178.1846

Name of this compound: 3-Acetyl-6-methoxybenzaldehyde
KEGG compound C10667

Cross-references:
CAS: 531-99-7
PubChem: 12850
KNApSAcK: C00000171
3DMET: B04043
NIKKAJI: J7.421G
